BioModels MODEL1009150000: Gille2010_HepatoNet1_Metabolic_Network (part 9 of 11)

Publication: PMID 20823849

This is the genome-scale metabolic network of a hepatocyte described in the article:
HepatoNet1: a comprehensive metabolic reconstruction of the human hepatocyte for the analysis of liver physiology.
Gille C, Bölling C, Hoppe A, Bulik S, Hoffmann S, Hübner K, Karlstädt A, Ganeshan R, König M, Rother K, Weidlich M, Behre J and Holzhütter HG. Mol Syst Biol. 2010 Sep 7;6:411.; PmID: 20823849 , DOI: 10.1038/msb.2010.62
Abstract:
We present HepatoNet1, the first reconstruction of a comprehensive metabolic network of the human hepatocyte that is shown to accomplish a large canon of known metabolic liver functions. The network comprises 777 metabolites in six intracellular and two extracellular compartments and 2539 reactions, including 1466 transport reactions. It is based on the manual evaluation of >1500 original scientific research publications to warrant a high-quality evidence-based model. The final network is the result of an iterative process of data compilation and rigorous computational testing of network functionality by means of constraint-based modeling techniques. Taking the hepatic detoxification of ammonia as an example, we show how the availability of nutrients and oxygen may modulate the interplay of various metabolic pathways to allow an efficient response of the liver to perturbations of the homeostasis of blood compounds.
This model was taken from the supplementary materials of the article. Only the notes and the compartment names were slightly altered.

1653. r1653: Asparagine(s) + Valine(c) <=> Asparagine(c) + Valine(s)
1654. r1654: Asparagine(s) + Threonine(c) <=> Asparagine(c) + Threonine(s)
1655. r1655: Asparagine(s) + Homoserine(c) <=> Asparagine(c) + Homoserine(s)
1656. r1656: Asparagine(s) + Isoleucine(c) <=> Asparagine(c) + Isoleucine(s)
1657. r1657: Valine(s) + Threonine(c) <=> Valine(c) + Threonine(s)
1658. r1658: Valine(s) + Homoserine(c) <=> Valine(c) + Homoserine(s)
1659. r1659: Valine(s) + Isoleucine(c) <=> Valine(c) + Isoleucine(s)
1660. r1660: Threonine(s) + Homoserine(c) <=> Threonine(c) + Homoserine(s)
1661. r1661: Threonine(s) + Isoleucine(c) <=> Threonine(c) + Isoleucine(s)
1662. r1662: Homoserine(s) + Isoleucine(c) <=> Homoserine(c) + Isoleucine(s)
1663. r1663: Lysine(s) + Arginine(c) <=> Lysine(c) + Arginine(s)
1664. r1664: Lysine(s) + Ornithine(c) <=> Lysine(c) + Ornithine(s)
1665. r1665: Lysine(s) + Histidine(c) <=> Lysine(c) + Histidine(s)
1666. r1666: Lysine(s) + Citrulline(c) <=> Lysine(c) + Citrulline(s)
1667. r1667: Arginine(s) + Ornithine(c) <=> Arginine(c) + Ornithine(s)
1668. r1668: Arginine(s) + Histidine(c) <=> Arginine(c) + Histidine(s)
1669. r1669: Arginine(s) + Citrulline(c) <=> Arginine(c) + Citrulline(s)
1670. r1670: Ornithine(s) + Histidine(c) <=> Ornithine(c) + Histidine(s)
1671. r1671: Histidine(s) + Citrulline(c) <=> Histidine(c) + Citrulline(s)
1672. r1672: Glycine(s) + Alanine(c) + Na+(s) => Glycine(c) + Alanine(s) + Na+(c)
1673. r1673: Glycine(s) + Glutamine(c) + Na+(s) => Glycine(c) + Glutamine(s) + Na+(c)
1674. r1674: Glycine(s) + Serine(c) + Na+(s) => Glycine(c) + Serine(s) + Na+(c)
1675. r1675: Glycine(s) + Methionine(c) + Na+(s) => Glycine(c) + Methionine(s) + Na+(c)
1676. r1676: Glycine(s) + Tryptophan(c) + Na+(s) => Glycine(c) + Tryptophan(s) + Na+(c)
1677. r1677: Glycine(s) + Phenylalanine(c) + Na+(s) => Glycine(c) + Phenylalanine(s) + Na+(c)
1678. r1678: Glycine(s) + Tyrosine(c) + Na+(s) => Glycine(c) + Tyrosine(s) + Na+(c)
1679. r1679: Glycine(s) + Cysteine(c) + Na+(s) => Glycine(c) + Cysteine(s) + Na+(c)
1680. r1680: Glycine(s) + Leucine(c) + Na+(s) => Glycine(c) + Leucine(s) + Na+(c)
1681. r1681: Glycine(s) + Proline(c) + Na+(s) => Glycine(c) + Proline(s) + Na+(c)
1682. r1682: Glycine(s) + Asparagine(c) + Na+(s) => Glycine(c) + Asparagine(s) + Na+(c)
1683. r1683: Glycine(s) + Valine(c) + Na+(s) => Glycine(c) + Valine(s) + Na+(c)
1684. r1684: Glycine(s) + Threonine(c) + Na+(s) => Glycine(c) + Threonine(s) + Na+(c)
1685. r1685: Glycine(s) + Homoserine(c) + Na+(s) => Glycine(c) + Homoserine(s) + Na+(c)
1686. r1686: Glycine(s) + Isoleucine(c) + Na+(s) => Glycine(c) + Isoleucine(s) + Na+(c)
1687. r1687: Alanine(s) + Glycine(c) + Na+(s) => Alanine(c) + Glycine(s) + Na+(c)
1688. r1688: Alanine(s) + Glutamine(c) + Na+(s) => Alanine(c) + Glutamine(s) + Na+(c)
1689. r1689: Alanine(s) + Serine(c) + Na+(s) => Alanine(c) + Serine(s) + Na+(c)
1690. r1690: Alanine(s) + Methionine(c) + Na+(s) => Alanine(c) + Methionine(s) + Na+(c)
1691. r1691: Alanine(s) + Tryptophan(c) + Na+(s) => Alanine(c) + Tryptophan(s) + Na+(c)
1692. r1692: Alanine(s) + Phenylalanine(c) + Na+(s) => Alanine(c) + Phenylalanine(s) + Na+(c)
1693. r1693: Alanine(s) + Tyrosine(c) + Na+(s) => Alanine(c) + Tyrosine(s) + Na+(c)
1694. r1694: Alanine(s) + Cysteine(c) + Na+(s) => Alanine(c) + Cysteine(s) + Na+(c)
1695. r1695: Alanine(s) + Leucine(c) + Na+(s) => Alanine(c) + Leucine(s) + Na+(c)
1696. r1696: Alanine(s) + Proline(c) + Na+(s) => Alanine(c) + Proline(s) + Na+(c)
1697. r1697: Alanine(s) + Asparagine(c) + Na+(s) => Alanine(c) + Asparagine(s) + Na+(c)
1698. r1698: Alanine(s) + Valine(c) + Na+(s) => Alanine(c) + Valine(s) + Na+(c)
1699. r1699: Alanine(s) + Threonine(c) + Na+(s) => Alanine(c) + Threonine(s) + Na+(c)
1700. r1700: Alanine(s) + Homoserine(c) + Na+(s) => Alanine(c) + Homoserine(s) + Na+(c)
1701. r1701: Alanine(s) + Isoleucine(c) + Na+(s) => Alanine(c) + Isoleucine(s) + Na+(c)
1702. r1702: Glutamine(s) + Glycine(c) + Na+(s) => Glutamine(c) + Glycine(s) + Na+(c)
1703. r1703: Glutamine(s) + Alanine(c) + Na+(s) => Glutamine(c) + Alanine(s) + Na+(c)
1704. r1704: Glutamine(s) + Serine(c) + Na+(s) => Glutamine(c) + Serine(s) + Na+(c)
1705. r1705: Glutamine(s) + Methionine(c) + Na+(s) => Glutamine(c) + Methionine(s) + Na+(c)
1706. r1706: Glutamine(s) + Tryptophan(c) + Na+(s) => Glutamine(c) + Tryptophan(s) + Na+(c)
1707. r1707: Glutamine(s) + Phenylalanine(c) + Na+(s) => Glutamine(c) + Phenylalanine(s) + Na+(c)
1708. r1708: Glutamine(s) + Tyrosine(c) + Na+(s) => Glutamine(c) + Tyrosine(s) + Na+(c)
1709. r1709: Glutamine(s) + Cysteine(c) + Na+(s) => Glutamine(c) + Cysteine(s) + Na+(c)
1710. r1710: Glutamine(s) + Leucine(c) + Na+(s) => Glutamine(c) + Leucine(s) + Na+(c)
1711. r1711: Glutamine(s) + Proline(c) + Na+(s) => Glutamine(c) + Proline(s) + Na+(c)
1712. r1712: Glutamine(s) + Asparagine(c) + Na+(s) => Glutamine(c) + Asparagine(s) + Na+(c)
1713. r1713: Glutamine(s) + Valine(c) + Na+(s) => Glutamine(c) + Valine(s) + Na+(c)
1714. r1714: Glutamine(s) + Threonine(c) + Na+(s) => Glutamine(c) + Threonine(s) + Na+(c)
1715. r1715: Glutamine(s) + Homoserine(c) + Na+(s) => Glutamine(c) + Homoserine(s) + Na+(c)
1716. r1716: Glutamine(s) + Isoleucine(c) + Na+(s) => Glutamine(c) + Isoleucine(s) + Na+(c)
1717. r1717: Serine(s) + Glycine(c) + Na+(s) => Serine(c) + Glycine(s) + Na+(c)
1718. r1718: Serine(s) + Alanine(c) + Na+(s) => Serine(c) + Alanine(s) + Na+(c)
1719. r1719: Serine(s) + Glutamine(c) + Na+(s) => Serine(c) + Glutamine(s) + Na+(c)
1720. r1720: Serine(s) + Methionine(c) + Na+(s) => Serine(c) + Methionine(s) + Na+(c)
1721. r1721: Serine(s) + Tryptophan(c) + Na+(s) => Serine(c) + Tryptophan(s) + Na+(c)
1722. r1722: Serine(s) + Phenylalanine(c) + Na+(s) => Serine(c) + Phenylalanine(s) + Na+(c)
1723. r1723: Serine(s) + Tyrosine(c) + Na+(s) => Serine(c) + Tyrosine(s) + Na+(c)
1724. r1724: Serine(s) + Cysteine(c) + Na+(s) => Serine(c) + Cysteine(s) + Na+(c)
1725. r1725: Serine(s) + Leucine(c) + Na+(s) => Serine(c) + Leucine(s) + Na+(c)
1726. r1726: Serine(s) + Proline(c) + Na+(s) => Serine(c) + Proline(s) + Na+(c)
1727. r1727: Serine(s) + Asparagine(c) + Na+(s) => Serine(c) + Asparagine(s) + Na+(c)
1728. r1728: Serine(s) + Valine(c) + Na+(s) => Serine(c) + Valine(s) + Na+(c)
1729. r1729: Serine(s) + Threonine(c) + Na+(s) => Serine(c) + Threonine(s) + Na+(c)
1730. r1730: Serine(s) + Homoserine(c) + Na+(s) => Serine(c) + Homoserine(s) + Na+(c)
1731. r1731: Serine(s) + Isoleucine(c) + Na+(s) => Serine(c) + Isoleucine(s) + Na+(c)
1732. r1732: Methionine(s) + Glycine(c) + Na+(s) => Methionine(c) + Glycine(s) + Na+(c)
1733. r1733: Methionine(s) + Alanine(c) + Na+(s) => Methionine(c) + Alanine(s) + Na+(c)
1734. r1734: Methionine(s) + Glutamine(c) + Na+(s) => Methionine(c) + Glutamine(s) + Na+(c)
1735. r1735: Methionine(s) + Serine(c) + Na+(s) => Methionine(c) + Serine(s) + Na+(c)
1736. r1736: Methionine(s) + Tryptophan(c) + Na+(s) => Methionine(c) + Tryptophan(s) + Na+(c)
1737. r1737: Methionine(s) + Phenylalanine(c) + Na+(s) => Methionine(c) + Phenylalanine(s) + Na+(c)
1738. r1738: Methionine(s) + Tyrosine(c) + Na+(s) => Methionine(c) + Tyrosine(s) + Na+(c)
1739. r1739: Methionine(s) + Cysteine(c) + Na+(s) => Methionine(c) + Cysteine(s) + Na+(c)
1740. r1740: Methionine(s) + Leucine(c) + Na+(s) => Methionine(c) + Leucine(s) + Na+(c)
1741. r1741: Methionine(s) + Proline(c) + Na+(s) => Methionine(c) + Proline(s) + Na+(c)
1742. r1742: Methionine(s) + Asparagine(c) + Na+(s) => Methionine(c) + Asparagine(s) + Na+(c)
1743. r1743: Methionine(s) + Valine(c) + Na+(s) => Methionine(c) + Valine(s) + Na+(c)
1744. r1744: Methionine(s) + Threonine(c) + Na+(s) => Methionine(c) + Threonine(s) + Na+(c)
1745. r1745: Methionine(s) + Homoserine(c) + Na+(s) => Methionine(c) + Homoserine(s) + Na+(c)
1746. r1746: Methionine(s) + Isoleucine(c) + Na+(s) => Methionine(c) + Isoleucine(s) + Na+(c)
1747. r1747: Tryptophan(s) + Glycine(c) + Na+(s) => Tryptophan(c) + Glycine(s) + Na+(c)
1748. r1748: Tryptophan(s) + Alanine(c) + Na+(s) => Tryptophan(c) + Alanine(s) + Na+(c)
1749. r1749: Tryptophan(s) + Glutamine(c) + Na+(s) => Tryptophan(c) + Glutamine(s) + Na+(c)
1750. r1750: Tryptophan(s) + Serine(c) + Na+(s) => Tryptophan(c) + Serine(s) + Na+(c)
1751. r1751: Tryptophan(s) + Methionine(c) + Na+(s) => Tryptophan(c) + Methionine(s) + Na+(c)
1752. r1752: Tryptophan(s) + Phenylalanine(c) + Na+(s) => Tryptophan(c) + Phenylalanine(s) + Na+(c)
1753. r1753: Tryptophan(s) + Tyrosine(c) + Na+(s) => Tryptophan(c) + Tyrosine(s) + Na+(c)
1754. r1754: Tryptophan(s) + Cysteine(c) + Na+(s) => Tryptophan(c) + Cysteine(s) + Na+(c)
1755. r1755: Tryptophan(s) + Leucine(c) + Na+(s) => Tryptophan(c) + Leucine(s) + Na+(c)
1756. r1756: Tryptophan(s) + Proline(c) + Na+(s) => Tryptophan(c) + Proline(s) + Na+(c)
1757. r1757: Tryptophan(s) + Asparagine(c) + Na+(s) => Tryptophan(c) + Asparagine(s) + Na+(c)
1758. r1758: Tryptophan(s) + Valine(c) + Na+(s) => Tryptophan(c) + Valine(s) + Na+(c)
1759. r1759: Tryptophan(s) + Threonine(c) + Na+(s) => Tryptophan(c) + Threonine(s) + Na+(c)
1760. r1760: Tryptophan(s) + Homoserine(c) + Na+(s) => Tryptophan(c) + Homoserine(s) + Na+(c)
1761. r1761: Tryptophan(s) + Isoleucine(c) + Na+(s) => Tryptophan(c) + Isoleucine(s) + Na+(c)
1762. r1762: Phenylalanine(s) + Glycine(c) + Na+(s) => Phenylalanine(c) + Glycine(s) + Na+(c)
1763. r1763: Phenylalanine(s) + Alanine(c) + Na+(s) => Phenylalanine(c) + Alanine(s) + Na+(c)
1764. r1764: Phenylalanine(s) + Glutamine(c) + Na+(s) => Phenylalanine(c) + Glutamine(s) + Na+(c)
1765. r1765: Phenylalanine(s) + Serine(c) + Na+(s) => Phenylalanine(c) + Serine(s) + Na+(c)
1766. r1766: Phenylalanine(s) + Methionine(c) + Na+(s) => Phenylalanine(c) + Methionine(s) + Na+(c)
1767. r1767: Phenylalanine(s) + Tryptophan(c) + Na+(s) => Phenylalanine(c) + Tryptophan(s) + Na+(c)
1768. r1768: Phenylalanine(s) + Tyrosine(c) + Na+(s) => Phenylalanine(c) + Tyrosine(s) + Na+(c)
1769. r1769: Phenylalanine(s) + Cysteine(c) + Na+(s) => Phenylalanine(c) + Cysteine(s) + Na+(c)
1770. r1770: Phenylalanine(s) + Leucine(c) + Na+(s) => Phenylalanine(c) + Leucine(s) + Na+(c)
1771. r1771: Phenylalanine(s) + Proline(c) + Na+(s) => Phenylalanine(c) + Proline(s) + Na+(c)
1772. r1772: Phenylalanine(s) + Asparagine(c) + Na+(s) => Phenylalanine(c) + Asparagine(s) + Na+(c)
1773. r1773: Phenylalanine(s) + Valine(c) + Na+(s) => Phenylalanine(c) + Valine(s) + Na+(c)
1774. r1774: Phenylalanine(s) + Threonine(c) + Na+(s) => Phenylalanine(c) + Threonine(s) + Na+(c)
1775. r1775: Phenylalanine(s) + Homoserine(c) + Na+(s) => Phenylalanine(c) + Homoserine(s) + Na+(c)
1776. r1776: Phenylalanine(s) + Isoleucine(c) + Na+(s) => Phenylalanine(c) + Isoleucine(s) + Na+(c)
1777. r1777: Tyrosine(s) + Glycine(c) + Na+(s) => Tyrosine(c) + Glycine(s) + Na+(c)
1778. r1778: Tyrosine(s) + Alanine(c) + Na+(s) => Tyrosine(c) + Alanine(s) + Na+(c)
1779. r1779: Tyrosine(s) + Glutamine(c) + Na+(s) => Tyrosine(c) + Glutamine(s) + Na+(c)
1780. r1780: Tyrosine(s) + Serine(c) + Na+(s) => Tyrosine(c) + Serine(s) + Na+(c)
1781. r1781: Tyrosine(s) + Methionine(c) + Na+(s) => Tyrosine(c) + Methionine(s) + Na+(c)
1782. r1782: Tyrosine(s) + Tryptophan(c) + Na+(s) => Tyrosine(c) + Tryptophan(s) + Na+(c)
1783. r1783: Tyrosine(s) + Phenylalanine(c) + Na+(s) => Tyrosine(c) + Phenylalanine(s) + Na+(c)
1784. r1784: Tyrosine(s) + Cysteine(c) + Na+(s) => Tyrosine(c) + Cysteine(s) + Na+(c)
1785. r1785: Tyrosine(s) + Leucine(c) + Na+(s) => Tyrosine(c) + Leucine(s) + Na+(c)
1786. r1786: Tyrosine(s) + Proline(c) + Na+(s) => Tyrosine(c) + Proline(s) + Na+(c)
1787. r1787: Tyrosine(s) + Asparagine(c) + Na+(s) => Tyrosine(c) + Asparagine(s) + Na+(c)
1788. r1788: Tyrosine(s) + Valine(c) + Na+(s) => Tyrosine(c) + Valine(s) + Na+(c)
1789. r1789: Tyrosine(s) + Threonine(c) + Na+(s) => Tyrosine(c) + Threonine(s) + Na+(c)
1790. r1790: Tyrosine(s) + Homoserine(c) + Na+(s) => Tyrosine(c) + Homoserine(s) + Na+(c)
1791. r1791: Tyrosine(s) + Isoleucine(c) + Na+(s) => Tyrosine(c) + Isoleucine(s) + Na+(c)
1792. r1792: Cysteine(s) + Glycine(c) + Na+(s) => Cysteine(c) + Glycine(s) + Na+(c)
1793. r1793: Cysteine(s) + Alanine(c) + Na+(s) => Cysteine(c) + Alanine(s) + Na+(c)
1794. r1794: Cysteine(s) + Glutamine(c) + Na+(s) => Cysteine(c) + Glutamine(s) + Na+(c)
1795. r1795: Cysteine(s) + Serine(c) + Na+(s) => Cysteine(c) + Serine(s) + Na+(c)
1796. r1796: Cysteine(s) + Methionine(c) + Na+(s) => Cysteine(c) + Methionine(s) + Na+(c)
1797. r1797: Cysteine(s) + Tryptophan(c) + Na+(s) => Cysteine(c) + Tryptophan(s) + Na+(c)
1798. r1798: Cysteine(s) + Phenylalanine(c) + Na+(s) => Cysteine(c) + Phenylalanine(s) + Na+(c)
1799. r1799: Cysteine(s) + Tyrosine(c) + Na+(s) => Cysteine(c) + Tyrosine(s) + Na+(c)
1800. r1800: Cysteine(s) + Leucine(c) + Na+(s) => Cysteine(c) + Leucine(s) + Na+(c)
1801. r1801: Cysteine(s) + Proline(c) + Na+(s) => Cysteine(c) + Proline(s) + Na+(c)
1802. r1802: Cysteine(s) + Asparagine(c) + Na+(s) => Cysteine(c) + Asparagine(s) + Na+(c)
1803. r1803: Cysteine(s) + Valine(c) + Na+(s) => Cysteine(c) + Valine(s) + Na+(c)
1804. r1804: Cysteine(s) + Threonine(c) + Na+(s) => Cysteine(c) + Threonine(s) + Na+(c)
1805. r1805: Cysteine(s) + Homoserine(c) + Na+(s) => Cysteine(c) + Homoserine(s) + Na+(c)
1806. r1806: Cysteine(s) + Isoleucine(c) + Na+(s) => Cysteine(c) + Isoleucine(s) + Na+(c)
1807. r1807: Leucine(s) + Glycine(c) + Na+(s) => Leucine(c) + Glycine(s) + Na+(c)
1808. r1808: Leucine(s) + Alanine(c) + Na+(s) => Leucine(c) + Alanine(s) + Na+(c)
1809. r1809: Leucine(s) + Glutamine(c) + Na+(s) => Leucine(c) + Glutamine(s) + Na+(c)
1810. r1810: Leucine(s) + Serine(c) + Na+(s) => Leucine(c) + Serine(s) + Na+(c)
1811. r1811: Leucine(s) + Methionine(c) + Na+(s) => Leucine(c) + Methionine(s) + Na+(c)
1812. r1812: Leucine(s) + Tryptophan(c) + Na+(s) => Leucine(c) + Tryptophan(s) + Na+(c)
1813. r1813: Leucine(s) + Phenylalanine(c) + Na+(s) => Leucine(c) + Phenylalanine(s) + Na+(c)
1814. r1814: Leucine(s) + Tyrosine(c) + Na+(s) => Leucine(c) + Tyrosine(s) + Na+(c)
1815. r1815: Leucine(s) + Cysteine(c) + Na+(s) => Leucine(c) + Cysteine(s) + Na+(c)
1816. r1816: Leucine(s) + Proline(c) + Na+(s) => Leucine(c) + Proline(s) + Na+(c)
1817. r1817: Leucine(s) + Asparagine(c) + Na+(s) => Leucine(c) + Asparagine(s) + Na+(c)
1818. r1818: Leucine(s) + Valine(c) + Na+(s) => Leucine(c) + Valine(s) + Na+(c)
1819. r1819: Leucine(s) + Threonine(c) + Na+(s) => Leucine(c) + Threonine(s) + Na+(c)
1820. r1820: Leucine(s) + Homoserine(c) + Na+(s) => Leucine(c) + Homoserine(s) + Na+(c)
1821. r1821: Leucine(s) + Isoleucine(c) + Na+(s) => Leucine(c) + Isoleucine(s) + Na+(c)
1822. r1822: Proline(s) + Glycine(c) + Na+(s) => Proline(c) + Glycine(s) + Na+(c)
1823. r1823: Proline(s) + Alanine(c) + Na+(s) => Proline(c) + Alanine(s) + Na+(c)
1824. r1824: Proline(s) + Glutamine(c) + Na+(s) => Proline(c) + Glutamine(s) + Na+(c)
1825. r1825: Proline(s) + Serine(c) + Na+(s) => Proline(c) + Serine(s) + Na+(c)
1826. r1826: Proline(s) + Methionine(c) + Na+(s) => Proline(c) + Methionine(s) + Na+(c)
1827. r1827: Proline(s) + Tryptophan(c) + Na+(s) => Proline(c) + Tryptophan(s) + Na+(c)
1828. r1828: Proline(s) + Phenylalanine(c) + Na+(s) => Proline(c) + Phenylalanine(s) + Na+(c)
1829. r1829: Proline(s) + Tyrosine(c) + Na+(s) => Proline(c) + Tyrosine(s) + Na+(c)
1830. r1830: Proline(s) + Cysteine(c) + Na+(s) => Proline(c) + Cysteine(s) + Na+(c)
1831. r1831: Proline(s) + Leucine(c) + Na+(s) => Proline(c) + Leucine(s) + Na+(c)
1832. r1832: Proline(s) + Asparagine(c) + Na+(s) => Proline(c) + Asparagine(s) + Na+(c)
1833. r1833: Proline(s) + Valine(c) + Na+(s) => Proline(c) + Valine(s) + Na+(c)
1834. r1834: Proline(s) + Threonine(c) + Na+(s) => Proline(c) + Threonine(s) + Na+(c)
1835. r1835: Proline(s) + Homoserine(c) + Na+(s) => Proline(c) + Homoserine(s) + Na+(c)
1836. r1836: Proline(s) + Isoleucine(c) + Na+(s) => Proline(c) + Isoleucine(s) + Na+(c)
1837. r1837: Asparagine(s) + Glycine(c) + Na+(s) => Asparagine(c) + Glycine(s) + Na+(c)
1838. r1838: Asparagine(s) + Alanine(c) + Na+(s) => Asparagine(c) + Alanine(s) + Na+(c)
1839. r1839: Asparagine(s) + Glutamine(c) + Na+(s) => Asparagine(c) + Glutamine(s) + Na+(c)
1840. r1840: Asparagine(s) + Serine(c) + Na+(s) => Asparagine(c) + Serine(s) + Na+(c)
1841. r1841: Asparagine(s) + Methionine(c) + Na+(s) => Asparagine(c) + Methionine(s) + Na+(c)
1842. r1842: Asparagine(s) + Tryptophan(c) + Na+(s) => Asparagine(c) + Tryptophan(s) + Na+(c)
1843. r1843: Asparagine(s) + Phenylalanine(c) + Na+(s) => Asparagine(c) + Phenylalanine(s) + Na+(c)
1844. r1844: Asparagine(s) + Tyrosine(c) + Na+(s) => Asparagine(c) + Tyrosine(s) + Na+(c)
1845. r1845: Asparagine(s) + Cysteine(c) + Na+(s) => Asparagine(c) + Cysteine(s) + Na+(c)
1846. r1846: Asparagine(s) + Leucine(c) + Na+(s) => Asparagine(c) + Leucine(s) + Na+(c)
1847. r1847: Asparagine(s) + Proline(c) + Na+(s) => Asparagine(c) + Proline(s) + Na+(c)
1848. r1848: Asparagine(s) + Valine(c) + Na+(s) => Asparagine(c) + Valine(s) + Na+(c)
1849. r1849: Asparagine(s) + Threonine(c) + Na+(s) => Asparagine(c) + Threonine(s) + Na+(c)
1850. r1850: Asparagine(s) + Homoserine(c) + Na+(s) => Asparagine(c) + Homoserine(s) + Na+(c)
1851. r1851: Asparagine(s) + Isoleucine(c) + Na+(s) => Asparagine(c) + Isoleucine(s) + Na+(c)
1852. r1852: Valine(s) + Glycine(c) + Na+(s) => Valine(c) + Glycine(s) + Na+(c)
1853. r1853: Valine(s) + Alanine(c) + Na+(s) => Valine(c) + Alanine(s) + Na+(c)
1854. r1854: Valine(s) + Glutamine(c) + Na+(s) => Valine(c) + Glutamine(s) + Na+(c)
1855. r1855: Valine(s) + Serine(c) + Na+(s) => Valine(c) + Serine(s) + Na+(c)
1856. r1856: Valine(s) + Methionine(c) + Na+(s) => Valine(c) + Methionine(s) + Na+(c)
1857. r1857: Valine(s) + Tryptophan(c) + Na+(s) => Valine(c) + Tryptophan(s) + Na+(c)
1858. r1858: Valine(s) + Phenylalanine(c) + Na+(s) => Valine(c) + Phenylalanine(s) + Na+(c)
1859. r1859: Valine(s) + Tyrosine(c) + Na+(s) => Valine(c) + Tyrosine(s) + Na+(c)
1860. r1860: Valine(s) + Cysteine(c) + Na+(s) => Valine(c) + Cysteine(s) + Na+(c)
1861. r1861: Valine(s) + Leucine(c) + Na+(s) => Valine(c) + Leucine(s) + Na+(c)
1862. r1862: Valine(s) + Proline(c) + Na+(s) => Valine(c) + Proline(s) + Na+(c)
1863. r1863: Valine(s) + Asparagine(c) + Na+(s) => Valine(c) + Asparagine(s) + Na+(c)
1864. r1864: Valine(s) + Threonine(c) + Na+(s) => Valine(c) + Threonine(s) + Na+(c)
1865. r1865: Valine(s) + Homoserine(c) + Na+(s) => Valine(c) + Homoserine(s) + Na+(c)
1866. r1866: Valine(s) + Isoleucine(c) + Na+(s) => Valine(c) + Isoleucine(s) + Na+(c)
1867. r1867: Threonine(s) + Glycine(c) + Na+(s) => Threonine(c) + Glycine(s) + Na+(c)
1868. r1868: Threonine(s) + Alanine(c) + Na+(s) => Threonine(c) + Alanine(s) + Na+(c)
1869. r1869: Threonine(s) + Glutamine(c) + Na+(s) => Threonine(c) + Glutamine(s) + Na+(c)
1870. r1870: Threonine(s) + Serine(c) + Na+(s) => Threonine(c) + Serine(s) + Na+(c)
1871. r1871: Threonine(s) + Methionine(c) + Na+(s) => Threonine(c) + Methionine(s) + Na+(c)
1872. r1872: Threonine(s) + Tryptophan(c) + Na+(s) => Threonine(c) + Tryptophan(s) + Na+(c)
1873. r1873: Threonine(s) + Phenylalanine(c) + Na+(s) => Threonine(c) + Phenylalanine(s) + Na+(c)
1874. r1874: Threonine(s) + Tyrosine(c) + Na+(s) => Threonine(c) + Tyrosine(s) + Na+(c)
1875. r1875: Threonine(s) + Cysteine(c) + Na+(s) => Threonine(c) + Cysteine(s) + Na+(c)
1876. r1876: Threonine(s) + Leucine(c) + Na+(s) => Threonine(c) + Leucine(s) + Na+(c)
1877. r1877: Threonine(s) + Proline(c) + Na+(s) => Threonine(c) + Proline(s) + Na+(c)
1878. r1878: Threonine(s) + Asparagine(c) + Na+(s) => Threonine(c) + Asparagine(s) + Na+(c)
1879. r1879: Threonine(s) + Valine(c) + Na+(s) => Threonine(c) + Valine(s) + Na+(c)
1880. r1880: Threonine(s) + Homoserine(c) + Na+(s) => Threonine(c) + Homoserine(s) + Na+(c)
1881. r1881: Threonine(s) + Isoleucine(c) + Na+(s) => Threonine(c) + Isoleucine(s) + Na+(c)
1882. r1882: Homoserine(s) + Glycine(c) + Na+(s) => Homoserine(c) + Glycine(s) + Na+(c)
1883. r1883: Homoserine(s) + Alanine(c) + Na+(s) => Homoserine(c) + Alanine(s) + Na+(c)
1884. r1884: Homoserine(s) + Glutamine(c) + Na+(s) => Homoserine(c) + Glutamine(s) + Na+(c)
1885. r1885: Homoserine(s) + Serine(c) + Na+(s) => Homoserine(c) + Serine(s) + Na+(c)
1886. r1886: Homoserine(s) + Methionine(c) + Na+(s) => Homoserine(c) + Methionine(s) + Na+(c)
1887. r1887: Homoserine(s) + Tryptophan(c) + Na+(s) => Homoserine(c) + Tryptophan(s) + Na+(c)
1888. r1888: Homoserine(s) + Phenylalanine(c) + Na+(s) => Homoserine(c) + Phenylalanine(s) + Na+(c)
1889. r1889: Homoserine(s) + Tyrosine(c) + Na+(s) => Homoserine(c) + Tyrosine(s) + Na+(c)
1890. r1890: Homoserine(s) + Cysteine(c) + Na+(s) => Homoserine(c) + Cysteine(s) + Na+(c)
1891. r1891: Homoserine(s) + Leucine(c) + Na+(s) => Homoserine(c) + Leucine(s) + Na+(c)
1892. r1892: Homoserine(s) + Proline(c) + Na+(s) => Homoserine(c) + Proline(s) + Na+(c)
1893. r1893: Homoserine(s) + Asparagine(c) + Na+(s) => Homoserine(c) + Asparagine(s) + Na+(c)
1894. r1894: Homoserine(s) + Valine(c) + Na+(s) => Homoserine(c) + Valine(s) + Na+(c)
1895. r1895: Homoserine(s) + Threonine(c) + Na+(s) => Homoserine(c) + Threonine(s) + Na+(c)
1896. r1896: Homoserine(s) + Isoleucine(c) + Na+(s) => Homoserine(c) + Isoleucine(s) + Na+(c)
1897. r1897: Isoleucine(s) + Glycine(c) + Na+(s) => Isoleucine(c) + Glycine(s) + Na+(c)
1898. r1898: Isoleucine(s) + Alanine(c) + Na+(s) => Isoleucine(c) + Alanine(s) + Na+(c)
1899. r1899: Isoleucine(s) + Glutamine(c) + Na+(s) => Isoleucine(c) + Glutamine(s) + Na+(c)
1900. r1900: Isoleucine(s) + Serine(c) + Na+(s) => Isoleucine(c) + Serine(s) + Na+(c)
1901. r1901: Isoleucine(s) + Methionine(c) + Na+(s) => Isoleucine(c) + Methionine(s) + Na+(c)
1902. r1902: Isoleucine(s) + Tryptophan(c) + Na+(s) => Isoleucine(c) + Tryptophan(s) + Na+(c)
1903. r1903: Isoleucine(s) + Phenylalanine(c) + Na+(s) => Isoleucine(c) + Phenylalanine(s) + Na+(c)
1904. r1904: Isoleucine(s) + Tyrosine(c) + Na+(s) => Isoleucine(c) + Tyrosine(s) + Na+(c)
1905. r1905: Isoleucine(s) + Cysteine(c) + Na+(s) => Isoleucine(c) + Cysteine(s) + Na+(c)
1906. r1906: Isoleucine(s) + Leucine(c) + Na+(s) => Isoleucine(c) + Leucine(s) + Na+(c)
1907. r1907: Isoleucine(s) + Proline(c) + Na+(s) => Isoleucine(c) + Proline(s) + Na+(c)
1908. r1908: Isoleucine(s) + Asparagine(c) + Na+(s) => Isoleucine(c) + Asparagine(s) + Na+(c)
1909. r1909: Isoleucine(s) + Valine(c) + Na+(s) => Isoleucine(c) + Valine(s) + Na+(c)
1910. r1910: Isoleucine(s) + Threonine(c) + Na+(s) => Isoleucine(c) + Threonine(s) + Na+(c)
1911. r1911: Isoleucine(s) + Homoserine(c) + Na+(s) => Isoleucine(c) + Homoserine(s) + Na+(c)
1912. r1912: Glycine(s) + Na+(s) + Lysine(c) => Glycine(c) + Na+(c) + Lysine(s)
1913. r1913: Glycine(s) + Na+(s) + Arginine(c) => Glycine(c) + Na+(c) + Arginine(s)
1914. r1914: Glycine(s) + Na+(s) + Ornithine(c) => Glycine(c) + Na+(c) + Ornithine(s)
1915. r1915: Glycine(s) + Na+(s) + Histidine(c) => Glycine(c) + Na+(c) + Histidine(s)
1916. r1916: Glycine(s) + Na+(s) + Citrulline(c) => Glycine(c) + Na+(c) + Citrulline(s)
1917. r1917: Alanine(s) + Na+(s) + Lysine(c) => Alanine(c) + Na+(c) + Lysine(s)
1918. r1918: Alanine(s) + Na+(s) + Arginine(c) => Alanine(c) + Na+(c) + Arginine(s)
1919. r1919: Alanine(s) + Na+(s) + Ornithine(c) => Alanine(c) + Na+(c) + Ornithine(s)
1920. r1920: Alanine(s) + Na+(s) + Histidine(c) => Alanine(c) + Na+(c) + Histidine(s)
1921. r1921: Alanine(s) + Na+(s) + Citrulline(c) => Alanine(c) + Na+(c) + Citrulline(s)
1922. r1922: Glutamine(s) + Na+(s) + Lysine(c) => Glutamine(c) + Na+(c) + Lysine(s)
1923. r1923: Glutamine(s) + Na+(s) + Arginine(c) => Glutamine(c) + Na+(c) + Arginine(s)
1924. r1924: Glutamine(s) + Na+(s) + Ornithine(c) => Glutamine(c) + Na+(c) + Ornithine(s)
1925. r1925: Glutamine(s) + Na+(s) + Histidine(c) => Glutamine(c) + Na+(c) + Histidine(s)
1926. r1926: Glutamine(s) + Na+(s) + Citrulline(c) => Glutamine(c) + Na+(c) + Citrulline(s)
1927. r1927: Serine(s) + Na+(s) + Lysine(c) => Serine(c) + Na+(c) + Lysine(s)
1928. r1928: Serine(s) + Na+(s) + Arginine(c) => Serine(c) + Na+(c) + Arginine(s)
1929. r1929: Serine(s) + Na+(s) + Ornithine(c) => Serine(c) + Na+(c) + Ornithine(s)
1930. r1930: Serine(s) + Na+(s) + Histidine(c) => Serine(c) + Na+(c) + Histidine(s)
1931. r1931: Serine(s) + Na+(s) + Citrulline(c) => Serine(c) + Na+(c) + Citrulline(s)
1932. r1932: Methionine(s) + Na+(s) + Lysine(c) => Methionine(c) + Na+(c) + Lysine(s)
1933. r1933: Methionine(s) + Na+(s) + Arginine(c) => Methionine(c) + Na+(c) + Arginine(s)
1934. r1934: Methionine(s) + Na+(s) + Ornithine(c) => Methionine(c) + Na+(c) + Ornithine(s)
1935. r1935: Methionine(s) + Na+(s) + Histidine(c) => Methionine(c) + Na+(c) + Histidine(s)
1936. r1936: Methionine(s) + Na+(s) + Citrulline(c) => Methionine(c) + Na+(c) + Citrulline(s)
1937. r1937: Tryptophan(s) + Na+(s) + Lysine(c) => Tryptophan(c) + Na+(c) + Lysine(s)
1938. r1938: Tryptophan(s) + Na+(s) + Arginine(c) => Tryptophan(c) + Na+(c) + Arginine(s)
1939. r1939: Tryptophan(s) + Na+(s) + Ornithine(c) => Tryptophan(c) + Na+(c) + Ornithine(s)
1940. r1940: Tryptophan(s) + Na+(s) + Histidine(c) => Tryptophan(c) + Na+(c) + Histidine(s)
1941. r1941: Tryptophan(s) + Na+(s) + Citrulline(c) => Tryptophan(c) + Na+(c) + Citrulline(s)
1942. r1942: Phenylalanine(s) + Na+(s) + Lysine(c) => Phenylalanine(c) + Na+(c) + Lysine(s)
1943. r1943: Phenylalanine(s) + Na+(s) + Arginine(c) => Phenylalanine(c) + Na+(c) + Arginine(s)
1944. r1944: Phenylalanine(s) + Na+(s) + Ornithine(c) => Phenylalanine(c) + Na+(c) + Ornithine(s)
1945. r1945: Phenylalanine(s) + Na+(s) + Histidine(c) => Phenylalanine(c) + Na+(c) + Histidine(s)
1946. r1946: Phenylalanine(s) + Na+(s) + Citrulline(c) => Phenylalanine(c) + Na+(c) + Citrulline(s)
1947. r1947: Tyrosine(s) + Na+(s) + Lysine(c) => Tyrosine(c) + Na+(c) + Lysine(s)
1948. r1948: Tyrosine(s) + Na+(s) + Arginine(c) => Tyrosine(c) + Na+(c) + Arginine(s)
1949. r1949: Tyrosine(s) + Na+(s) + Ornithine(c) => Tyrosine(c) + Na+(c) + Ornithine(s)
1950. r1950: Tyrosine(s) + Na+(s) + Histidine(c) => Tyrosine(c) + Na+(c) + Histidine(s)
1951. r1951: Tyrosine(s) + Na+(s) + Citrulline(c) => Tyrosine(c) + Na+(c) + Citrulline(s)
1952. r1952: Cysteine(s) + Na+(s) + Lysine(c) => Cysteine(c) + Na+(c) + Lysine(s)
1953. r1953: Cysteine(s) + Na+(s) + Arginine(c) => Cysteine(c) + Na+(c) + Arginine(s)
1954. r1954: Cysteine(s) + Na+(s) + Ornithine(c) => Cysteine(c) + Na+(c) + Ornithine(s)
1955. r1955: Cysteine(s) + Na+(s) + Histidine(c) => Cysteine(c) + Na+(c) + Histidine(s)
1956. r1956: Cysteine(s) + Na+(s) + Citrulline(c) => Cysteine(c) + Na+(c) + Citrulline(s)
1957. r1957: Leucine(s) + Na+(s) + Lysine(c) => Leucine(c) + Na+(c) + Lysine(s)
1958. r1958: Leucine(s) + Na+(s) + Arginine(c) => Leucine(c) + Na+(c) + Arginine(s)
1959. r1959: Leucine(s) + Na+(s) + Ornithine(c) => Leucine(c) + Na+(c) + Ornithine(s)
1960. r1960: Leucine(s) + Na+(s) + Histidine(c) => Leucine(c) + Na+(c) + Histidine(s)
1961. r1961: Leucine(s) + Na+(s) + Citrulline(c) => Leucine(c) + Na+(c) + Citrulline(s)
1962. r1962: Proline(s) + Na+(s) + Lysine(c) => Proline(c) + Na+(c) + Lysine(s)
1963. r1963: Proline(s) + Na+(s) + Arginine(c) => Proline(c) + Na+(c) + Arginine(s)
1964. r1964: Proline(s) + Na+(s) + Ornithine(c) => Proline(c) + Na+(c) + Ornithine(s)
1965. r1965: Proline(s) + Na+(s) + Histidine(c) => Proline(c) + Na+(c) + Histidine(s)
1966. r1966: Proline(s) + Na+(s) + Citrulline(c) => Proline(c) + Na+(c) + Citrulline(s)
1967. r1967: Asparagine(s) + Na+(s) + Lysine(c) => Asparagine(c) + Na+(c) + Lysine(s)
1968. r1968: Asparagine(s) + Na+(s) + Arginine(c) => Asparagine(c) + Na+(c) + Arginine(s)
1969. r1969: Asparagine(s) + Na+(s) + Ornithine(c) => Asparagine(c) + Na+(c) + Ornithine(s)